GlvR regulon
Staphylococcus aureus subsp. aureus N315, RegPrecise 3

Biological process: Maltose utilization
Effector: Maltose-6-phosphate
Regulator family: RpiR
Regulator locus tag: SA2115
Regulog: GlvR - Staphylococcaceae
Regulator type: Transcription factor
Regulation mode: activator
Size: 1 genes in 1 operons
Method: comparative genomics reconstruction; positions are relative to the first gene's start codon

Regulated operons:
- glvC. Site: TGAAAAAATTTTCACTATATGAAAA at -181 (score 7.6). Genes: glvC (SA2114): maltose-specific PTS system, IIBC component.
